Relations of Homo sapiens PCOTH in Comparative Toxicogenomics Database, through Pathway Commons

PCOTH is affected by 17beta-hydroxy-5alpha-androstan-3-one [PMID 29581250]; 2,3,7,8-tetrachlorodibenzodioxine [PMID 21296121]; Arsenic [PMID 25304211]; Resveratrol [PMID 23557933]; benzo[a]pyrene [PMID 27901495]; gold molecular entity [PMID 34973136]; methotrexate [PMID 24449571]; nickel atom [PMID 24768652]; valproic acid [PMID 29154799].